Reaction: Deisopropylatrazine + H2O <=> Deisopropylhydroxyatrazine + Hydrochloric acid
KEGG reaction R05572

## Equation
Deisopropylatrazine + H2O <=> Deisopropylhydroxyatrazine + Hydrochloric acid

## Compounds
H2O (C00001, H2O)
Hydrochloric acid (C01327, HCl)
Deisopropylatrazine (C06556, C5H8ClN5)
Deisopropylhydroxyatrazine (C06557, C5H9N5O)

## Substrate-product pairs
Deisopropylatrazine / Deisopropylhydroxyatrazine (RC01420)

## Pathways
Atrazine degradation (map00791)
Microbial metabolism in diverse environments (map01120)

## Enzymes
(EC 3.8.1.-)

## Comment
TrzA
